Pathway figure: Localization of Moco biosynthesis, FeS cluster biosynthesis and tRNA thiolation in humans
Paper: Shared Sulfur Mobilization Routes for tRNA Thiolation and Molybdenum Cofactor Biosynthesis in Prokaryotes and Eukaryotes. Silke Leimkühler, et al. Biomolecules. 2017 Mar;7(1):5. PMC5372717, F4
Candidate Homo sapiens genes, from OCR of the figure and alias matching: FES, MT-TA, NFS1, MOCS3, URM1, CTU1
Candidate Mus musculus genes, from OCR of the figure and alias matching: Fes, mt-Ta, Nfs1, Mocs3, Urm1, Ctu1, oh

Caption: Localization of Moco biosynthesis, FeS cluster biosynthesis and tRNA thiolation in humans. Shown is a scheme of the biosynthetic pathway for Moco biosynthesis, FeS cluster biosynthesis and tRNA thiolation in humans. For Moco biosynthesis, the conversion of 5′GTP to cPMP catalyzed by MOCS1A and MOCS1B, is localized in the mitochondria. This is also the main compartment for FeS cluster biosynthesis in eukaryotes. Synthesized cPMP is further transferred to the cytosol, where all further modification steps are catalyzed. These steps involve the conversion of cPMP to MPT by MOCS2A/MOCS2B and the sulfur transfer by MOCS3, the insertion of molybdate by gephyrin. The main compartment for FeS cluster biosynthesis is the mitochondrion, where NFS1 forms a complex with ISD11, ISCU and Frataxin. Formed FeS clusters are inserted into acceptor proteins such as MOCS1A. In mitochondria, NFS1 also transfers the sulfur to TUM1, a protein involved in the τm5s2U formation of mitochondrial tRNAs. For TUM1, a dual localization has been revealed. For cytosolic tRNA modification, MOCS3 transfers the sulfur to URM1, which is involved in the formation of mcm5s2U modified nucleosides in tRNA.
